Encainide hydrochloride (USAN)
KEGG drug D03991

Properties
- Formula: C22H28N2O2. HCl
- Exact mass: 388.1918
- Mol weight: 388.93

Efficacy
- Antiarrhythmic, Sodium channel blocker

Targets
- SCN1A
- SCN2A
- SCN3A
- SCN4A
- SCN5A
- SCN8A
- SCN9A
- SCN10A
- SCN11A

Pathways of the targets
- Adrenergic signaling in cardiomyocytes (hsa04261)
- Dopaminergic synapse (hsa04728)

Metabolism
- Enzyme: CYP2D6

Interactions
- DDI search

Class
- Cardiovascular agent
- DG01653  Antiarrhythmics
- DG01652  Class I antiarrhythmic agent
- DG01650  Class Ic antiarrhythmic agent
- Metabolizing enzyme substrate
- DG01644  CYP2D6 substrate

Classification
- Anatomical Therapeutic Chemical (ATC) classification > C CARDIOVASCULAR SYSTEM > C01 CARDIAC THERAPY > C01B ANTIARRHYTHMICS, CLASS I AND III > C01BC Antiarrhythmics, class Ic > C01BC08 Encainide
- Drug groups > Cardiovascular agent > DG01653  Antiarrhythmics > DG01652  Class I antiarrhythmic agent > DG01650  Class Ic antiarrhythmic agent > DG00203  Encainide
- Drug groups > Metabolizing enzyme substrate > DG01644  CYP2D6 substrate > DG00203  Encainide
- Target-based classification of drugs > Ion channels > Voltage-gated ion channels > Sodium channels > SCN1A
- Target-based classification of drugs > Ion channels > Voltage-gated ion channels > Sodium channels > SCN2A
- Target-based classification of drugs > Ion channels > Voltage-gated ion channels > Sodium channels > SCN3A
- Target-based classification of drugs > Ion channels > Voltage-gated ion channels > Sodium channels > SCN4A
- Target-based classification of drugs > Ion channels > Voltage-gated ion channels > Sodium channels > SCN5A
- Target-based classification of drugs > Ion channels > Voltage-gated ion channels > Sodium channels > SCN8A
- Target-based classification of drugs > Ion channels > Voltage-gated ion channels > Sodium channels > SCN9A
- Target-based classification of drugs > Ion channels > Voltage-gated ion channels > Sodium channels > SCN10A
- Target-based classification of drugs > Ion channels > Voltage-gated ion channels > Sodium channels > SCN11A
- Drug metabolizing enzymes and transporters [br08309.html] > Drug metabolizing enzymes

Comment
- ATC code: C01BC08
- Chemical structure group: DG00203

Cross-references
- CAS: 66794-74-9
- PubChem: 17397996
- LigandBox: D03991
- NIKKAJI: J532.862D
